Kinetic measurements of one enzymatic reaction
Homo sapiens: very-long-chain (3R)-3-hydroxyacyl-CoA dehydratase (EC 4.2.1.134), HACD1 (B0YJ81). Source: Characterization of four mammalian 3-hydroxyacyl-CoA dehydratases involved in very long-chain fatty acid synthesis (PMID 18554506).
  - forward direction; rate law Michaelis-Menten; recombinant; pH 7.4, 37 °C; concentration(3-Hydroxypalmitoyl-CoA) 1e-06 to 2.5e-05 M, Km(3-Hydroxypalmitoyl-CoA) 3.36e-05 M, Vmax 8.217e-07 mol/s
Homo sapiens: very-long-chain (3R)-3-hydroxyacyl-CoA dehydratase (EC 4.2.1.134), HACD4 (Q5VWC8). Source: Characterization of four mammalian 3-hydroxyacyl-CoA dehydratases involved in very long-chain fatty acid synthesis (PMID 18554506).
  - forward direction; rate law Michaelis-Menten; recombinant; pH 7.4, 37 °C; Vmax 1.933e-07 mol/s, Km(3-Hydroxypalmitoyl-CoA) 6.8e-06 M, concentration(3-Hydroxypalmitoyl-CoA) 1e-06 to 2.5e-05 M
Homo sapiens: very-long-chain (3R)-3-hydroxyacyl-CoA dehydratase (EC 4.2.1.134), HACD2 (Q6Y1H2). Source: Characterization of four mammalian 3-hydroxyacyl-CoA dehydratases involved in very long-chain fatty acid synthesis (PMID 18554506).
  - forward direction; rate law Michaelis-Menten; recombinant; pH 7.4, 37 °C; Km(3-Hydroxypalmitoyl-CoA) 0.0001217 M, concentration(3-Hydroxypalmitoyl-CoA) 1e-06 to 2.5e-05 M, Vmax 3.03e-06 mol/s
Homo sapiens: very-long-chain (3R)-3-hydroxyacyl-CoA dehydratase (EC 4.2.1.134), HACD3 (Q9P035). Source: Characterization of four mammalian 3-hydroxyacyl-CoA dehydratases involved in very long-chain fatty acid synthesis (PMID 18554506).
  - forward direction; rate law Michaelis-Menten; recombinant; pH 7.4, 37 °C; concentration(3-Hydroxypalmitoyl-CoA) 1e-06 to 2.5e-05 M, Km(3-Hydroxypalmitoyl-CoA) 4.95e-05 M, Vmax 1.097e-06 mol/s

Reaction: 3-Hydroxypalmitoyl-CoA <-> H2O + trans-Hexadec-2-enoyl-CoA (SABIO-RK)